# NarP regulon

Organism: Shewanella amazonensis SB2B
Source: RegPrecise 3
Regulator type: Transcription factor
Regulation mode: activator (repressor)
Size: 35 genes in 15 operons
Method: comparative genomics reconstruction; positions are relative to the first gene's start codon

Regulated operons:
Operon napE2-napD2-napA2-napB2-napC2
  Site: TACCGATTTAGGGGTA at -106 (score 4.5)
  napE2 (Sama_1620): Periplasmic nitrate reductase component NapE
  napD2 (Sama_1621): Periplasmic nitrate reductase component NapD
  napA2 (Sama_1622): Periplasmic nitrate reductase precursor (EC 1.7.99.4)
  napB2 (Sama_1623): Nitrate reductase cytochrome c550-type subunit
  napC2 (Sama_1624): Cytochrome c-type protein NapC
Operon narQ-narP
  Site: TACCCATTAAGTGGTA at -160 (score 4.9)
  narQ (Sama_0647): Nitrate/nitrite sensor protein NarQ (EC 2.7.3.-)
  narP (Sama_0646): Nitrate/nitrite response regulator protein NarP, LuxR family
Operon fccA
  Site: TACCTCTTTATAAGTA at -35 (score 5.2)
  fccA (Sama_0611): Fumarate reductase flavoprotein subunit (EC 1.3.99.1)
Operon nrfA
  Site: TACCACTTAATGGGTA at -101 (score 5)
  nrfA (Sama_0648): Nitrite reductase, cytochrome c(552) (EC 1.7.2.2)
Operon ompW
  Site: TACCCCAAAGTGGGTA at -134 (score 4.5)
  ompW (Sama_1371): Outer membrane protein W precursor
Operon mtrC-mtrA-mtrB
  Sites: TACCCCTTTTGAAATA at -192 (score 4.9); TACCCCCTATGAGGTA at -133 (score 5)
  mtrC (Sama_1208): Surface localized decaheme cytochrome c lipoprotein, MtrC
  mtrA (Sama_1207): Periplasmic decaheme cytochrome c, MtrA
  mtrB (Sama_1206): Outer membrane protein, MtrB
Operon SO3141
  Site: TATCTCCAAAGTGGTA at -212 (score 4.4)
  SO3141 (Sama_2990): Nonaheme cytochrome c lipoprotein
Operon mtrF
  Site: TACCACTTTATATATA at -77 (score 4.5)
  mtrF (Sama_2228): Decaheme cytochrome c MtrF
Operon omcA
  Site: TACCCCTAAAGAAATA at -182 (score 5.1)
  omcA (Sama_1209): Surface localized decaheme cytochrome c lipoprotein, OmcA
Operon moaA-moaB-moaC-moaD-moaE-modA-modB-modC
  Site: TACACGTTTAGAGGTA at -127 (score 4.2)
  moaA (Sama_3524): Molybdenum cofactor biosynthesis protein MoaA
  moaB (Sama_3525): Molybdenum cofactor biosynthesis protein MoaB
  moaC (Sama_3526): Molybdenum cofactor biosynthesis protein MoaC
  moaD (Sama_3527): Molybdenum cofactor biosynthesis protein MoaD
  moaE (Sama_3528): Molybdenum cofactor biosynthesis protein MoaE
  modA (Sama_3529): Molybdenum ABC transporter, substrate-binding protein (TC 3.A.1.8.1)
  modB (Sama_3530): Molybdenum ABC transporter, permease protein (TC 3.A.1.8.1)
  modC (Sama_3531): Molybdenum ABC transporter, ATP-binding protein (TC 3.A.1.8.1)
Operon napD-napA-napG-napH-napB
  Site: TACCTCCTAGTGGGTA at -105 (score 4.8)
  napD (Sama_2982): Periplasmic nitrate reductase component NapD
  napA (Sama_2983): Periplasmic nitrate reductase precursor (EC 1.7.99.4)
  napG (Sama_2984): Periplasmic nitrate reductase, ferredoxin-type protein NapG
  napH (Sama_2985): Periplasmic nitrate reductase, polyferredoxin NapH
  napB (Sama_2986): Nitrate reductase cytochrome c550-type subunit
Operon dnrN
  Site: TACTCCTTTTGGCATA at -123 (score 4)
  dnrN (Sama_3236): Nitric oxide-dependent regulator DnrN
Operon omp35
  Site: TACCCATTTATGGGTA at -262 (score 4.9)
  omp35 (Sama_0544): Outer membrane porin, predicted
Operon nhaD
  Site: TACCACCTTGTAGGTA at -145 (score 4.5)
  nhaD (Sama_2753): Na+/H+ antiporter NhaD
Operon psrA-psrB-psrC
  Site: TACCTCTTTAGGGGTG at -331 (score 4.8)
  psrA (Sama_3177): Polysulfide reductase, subunit A
  psrB (Sama_3176): Polysulfide reductase, subunit B
  psrC (Sama_3175): Polysulfide reductase, subunit C

Biological process: Nitrate and nitrite respiration
Effector: Nitrite; Nitrate
Regulator family: LuxR
Regulator locus tag: Sama_0646
Regulog: NarP - Shewanellaceae
